MNXR123346: RXN0-6977.c

Reaction: L-alanine + glycine = L-alanylglycine + H2O
Mass and charge balanced.
Compounds:
- L-alanine (MNXM1105732; chebi:57972), C3H7NO2, charge 0, SMILES C[C@H]([NH3+])C(=O)[O-]
- glycine (MNXM29; chebi:57305), C2H5NO2, charge 0, SMILES [NH3+]CC(=O)[O-]
- L-alanylglycine (MNXM1368447; chebi:73786), C5H10N2O3, charge 0, SMILES C[C@H]([NH3+])C(=O)NCC(=O)[O-]
- H2O (WATER; mnx:WATER), H2O, charge 0, SMILES [H]O[H]
EC numbers: 3.4.11.1 (leucyl aminopeptidase); 3.4.11.2 (membrane alanyl aminopeptidase); 3.4.13.18 (cytosol non-specific dipeptidase); 3.4.13.19 (membrane dipeptidase)

The same reaction in each source database:
- MetaCyc RXN0-6977: L-alanyl-glycine + H2O => L-alanine + glycine
- Rhea 36467: L-alanylglycine + H2O = L-alanine + glycine
- SABIO-RK 13002: H2O + L-Alanylglycine = Glycine + L-Alanine
- ModelSEED rxn12641 (RXN0-6977.c; aminopeptidase; methionyl aminopeptidase): H2O + L-alanylglycine = Glycine + L-Alanine
